Motor behavior enabled by npc2.1 Drer
Organism: Danio rerio
Type: Gene Ontology causal activity model

Activities:
1. activity of npc2.1 [PMID 33986646]
   is causally upstream of or within motor behavior [PMID 33986646]
2. activity of npc2.1 [PMID 33986646]
   is causally upstream of or within inflammatory response [PMID 33986646]
3. activity of npc2.1 [PMID 33986646]
   is causally upstream of or within myelination [PMID 33986646]

Gene products: npc2.1